Reaction: 2-oxo-3-sulfanylpropanoate + [Protein]-L-cysteine = [Protein]-S-sulfanyl-L-cysteine + pyruvate
Mass and charge balanced.
Compounds:
- 2-oxo-3-sulfanylpropanoate (MNXM1214; chebi:57678), C3H3O3S, charge -1, SMILES O=C([O-])C(=O)CS
- [Protein]-L-cysteine (MNXM73306; keggC:C02743), C4H6N2O2S*2, charge 0, SMILES [*]NC(=O)[C@H](CS)NC([*])=O
- [Protein]-S-sulfanyl-L-cysteine (MNXM163257; keggC:C21440), C4H6N2O2S2*2, charge 0, SMILES [*]NC(=O)[C@H](CSS)NC([*])=O
- pyruvate (MNXM23; chebi:15361), C3H3O3, charge -1, SMILES CC(=O)C(=O)[O-]

The same reaction in each source database:
- KEGG: Mercaptopyruvate + [Protein]-L-cysteine <=> Pyruvate + [Protein]-S-sulfanyl-L-cysteine

Names: 3-mercaptopyruvate sulfurtransferase
EC numbers: 2.8.1.2 (3-mercaptopyruvate sulfurtransferase)
Source identifiers: KEGG R12689
MetaNetX MNXR192771
